RHEA:19885: reticuline oxidase

Enzyme classification: EC 1.21.3.3, reticuline oxidase
Equation: (S)-reticuline + O2 = (S)-scoulerine + H2O2 + H(+)
Left side:
- (S)-reticuline [(S)-reticulinium(1+)]: CHEBI:57873; formula C19H24NO4, charge 1; SMILES COc1ccc(C[C@H]2c3cc(O)c(OC)cc3CC[NH+]2C)cc1O
- O2 [dioxygen]: CHEBI:15379; formula O2, charge 0; SMILES O=O
Right side:
- (S)-scoulerine: CHEBI:17129; formula C19H21NO4, charge 0; SMILES COc1cc2c(cc1O)[C@@H]1Cc3ccc(OC)c(O)c3CN1CC2
- H2O2 [hydrogen peroxide]: CHEBI:16240; formula H2O2, charge 0; SMILES OO
- H(+) [hydron]: CHEBI:15378; formula H, charge 1; SMILES [H+]
Reaction SMILES (left to right): COC1=CC=C(C[C@H]2C3=C(C=C(OC)C(O)=C3)CC[NH+]2C)C=C1O.O=O>>[H][C@@]12CC3=C(CN1CCC1=C2C=C(O)C(OC)=C1)C(O)=C(OC)C=C3.[H]OO[H].[H+]
Status: approved, chemically balanced.
Gene Ontology function: GO:0050468 reticuline oxidase activity
Cross-references: MetaCyc RETICULINE-OXIDASE-RXN; KEGG R03831

Enzymes curated in Swiss-Prot (2 proteins, 2 organisms):
- Eschscholzia californica (California poppy): BBE1, Reticuline oxidase (P30986)
- Papaver somniferum (Opium poppy): BBE1, Reticuline oxidase (P93479; curator inference)

Literature: PMID:22931234, PMID:19457868, PMID:1946465, PMID:22757961, PMID:7592663
